Pathway figure: Reconstructed differential DNA repair molecular network for the comparison of Papillary cancer (PC) vs Follicular cancer (FC)
Paper: DNA repair pathway activation features in follicular and papillary thyroid tumors, interrogated using 95 experimental RNA sequencing profiles. Uliana Vladimirova, et al. Heliyon. 2021 Mar;7(3):e06408. PMC7970325, F8
Automatic matches of the figure's words to Homo sapiens gene names (unchecked): CDK2, RMI1, TELO2, H2AX, BLM, NBN, UBE2T, TOP3A, TOP3B, PERP, CREB1, ATF2, ATF4, CREB3, MRE11, RAD50, FANCM, RMI2, RAD9A, FANCG, BID, FANCE, TLK1, FANCI, HES1, MDC1, ATM, FANCD2, WDR48, FANCL, DYRK2, FANCA, TP53, MDM2, PIDD1, USP1, HIPK2, CDKN2D, CHEK2, FANCB, PALB2, SIAH1, FDXR, ATR, BRIP1, TP63, PMS2, YWHAH, BRCA2, RASGRF1, SP1, TRAF2, ARFGEF2, CARD16, MLH1, FAN1, BAX, RAD51, SERPINB5, UNK, PRH2, SIRT1, ZMAT3, SESN1, CARM1, CDC42, IRF9, GTSE1, KAT5, WEE1, CDKN1A, CD82, PPM1D, EP300, CREBBP, SFN, RPRM, NEIL3, AREG, SMUG1, STEAP3, PTEN, GPS2, DDX17, NEIL2, MUTYH, DROSHA, LIG1, PCNA, MPG, EGFR, DDX5, XRCC1, FEN1, POLE, HMGB1, POLB, POLL, NEIL1, CDK4, CDK6, UNG, TDG, LIG3, MBD4

Caption: Reconstructed differential DNA repair molecular network for the comparison of Papillary cancer (PC) vs Follicular cancer (FC). Node Fold Change for each node was calculated as the sum of fold changes for the genes which were included in the node. Fold change for each gene was calculated by taking logarithm base 2 of ratio of geometric means of gene expression in compared groups. Green nodes represent genes that are up-regulated in PC (down-regulated in FC); red nodes - genes that are down-regulated in PC (up-regulated in FC). Arrow color indicates type of interaction. Shape of a node reflects source molecular pathway(s). Asterisks (∗) indicate nodes which include differential genes (PC vs FC) with q-value <0.05; double asterisks (∗∗) - nodes which include differential genes with q < 0.01. ATM pathway represented here also includes its differentially regulated branches that can be considered as separate pathways: ATM Pathway Cell Survival and ATM Pathway G2-Mitosis progression.
